Organism: Rattus norvegicus
Source: PhosphoSitePlus regulatory sites

Modified sites with a known effect (2):
- K444 sumoylation: FKKAKRVkTEDEKEK | function: molecular association, regulation | process: neural plasticity; apoptosis, inhibited | protein binding: CREB iso1 (disrupted) | note: sumoylation rescues synaptic and memory deficits, and reduces amyloid plaque and apoptosis in APP/PS1 mice; Sumoylation increases CREB binding to DNA and mediates A? induction of Mcl-1 expression | PMID 28186506
- K476 sumoylation: KPEAKGVkEEVKMA_ | function: molecular association, regulation | process: neural plasticity; apoptosis, inhibited | protein binding: CREB iso1 (disrupted) | note: sumoylation rescues synaptic and memory deficits, and reduces amyloid plaque and apoptosis in APP/PS1 mice; Sumoylation increases CREB binding to DNA and mediates A? induction of Mcl-1 expression | PMID 28186506

Protein: Hdac1 (histone deacetylase 1)
Protein type: DEACETYLASE; Deacetylase; EC 3.5.1.98; Hydrolase; Nuclear receptor co-regulator
UniProt: Q4QQW4
